Protein N6,N6,N6-trimethyl-L-lysine (cpd12738) in ModelSEED biochemistry

formula C10H20N3O2R2, charge 1, mass 216.0; SMILES *NC(=O)[C@H](CCCC[N+](C)(C)C)NC(*)=O

KEGG C05546; BiGG Ntmelys

Formed in:
- N6,N6,N6-Trimethyl-L-lysine + Protein <=> H2O + Protein N6,N6,N6-trimethyl-L-lysine (rxn06646, EC 3.4.-.-)
- S-Adenosyl-L-methionine + Protein N6,N6-dimethyl-L-lysine <=> S-Adenosyl-homocysteine + H+ + Protein N6,N6,N6-trimethyl-L-lysine (rxn06805, EC 2.1.1.43, 2.1.1.59)
- N6,N6,N6-Trimethyl-L-lysine + 2 Protein <=> 2 H2O + Protein N6,N6,N6-trimethyl-L-lysine (rxn11598, EC 3.4.-.-)